Gapdhs (MGI:MGI:95653)
GO-CAM causal activity model. Organism: Mus musculus.

Annotated activities:
- Gapdhs has glyceraldehyde-3-phosphate dehydrogenase (NAD+) (phosphorylating) activity; occurs in sperm [PMID 15546993]
- Gapdhs acts causally upstream of or within flagellated sperm motility [PMID 15546993]
- Gapdhs acts causally upstream of or within glycolytic process (occurs in sperm) [PMID 15546993]
Other statements:
- Gapdhs (located in cilium) [PMID 16687649]
- Gapdhs (located in motile cilium (part of sperm)) [PMID 15546993]
- Gapdhs (located in sperm fibrous sheath (part of sperm)) [PMID 16687649]
- Gapdhs (located in sperm principal piece (part of sperm)) [PMID 9510974]